# Aquaporin-4 (gene AQP4, UniProt O77750, BMDBP02175)

Organism: Bos taurus
Type: enzyme
General function: Carbohydrate transport and metabolism
Specific function: Forms a water-specific channel. Osmoreceptor which regulates body water balance and mediates water flow within the central nervous system.

## Associated metabolites
Water